Genomic alterations in the cyclin pathway in patients with cancer
Cyclin Pathway Genomic Alterations Across 190,247 Solid Tumors: Leveraging Large‐Scale Data to Inform Therapeutic Directions. Denis L. Jardim, et al. Oncologist. 2021 Jan;26(1):e78-e89. PMC7794175, F1

Genomic alterations in the cyclin pathway in patients with cancer. Schematic representation of genes that are part of the cyclin pathway, including their relationship with the mitotic cycle and transition from G1 to S phase. Genes that are shaded in light gray may suffer genomic alterations that can lead to cyclin pathway upregulation. Alterations in genes that could lead to resistance to cyclin inhibitors (supplemental online Table ) are shaded in red. Numbers in brackets are the frequencies of genomic alterations in each gene detected in the current study in the overall population of 190,247 solid tumors. Dotted arrows reflect inhibition of target.

Possible Homo sapiens genes, matched automatically to the figure's text: CDKN2A, CDKN2B, CDKN1A, CDKN1B, CDKN2C, CCND1, CCND2, CCND3, CDK6, CDK4, SMARCB1, SMAD3, ESR1, RB1, AR
